Reaction: Maltoheptaose + MdxE <-> MdxE-ligand complex (SABIO-RK)

Bacillus subtilis: enzyme, mdxE (O06989). Source: Maltose and maltodextrin utilization by Bacillus subtilis (PMID 16707683).
  - Maltoheptaose + MdxE => MdxE-ligand complex